Caption: Scheme with simplified protein synthesis and folding pathways comparing CGTase expression by E. coli in the absence and presence of cyclodextrin. The unfolded CGTase protein is drawn as a green line, while the signal peptide is drawn as a bold brown line. The orange segments in the green lines represent amino acids with hydrophobic side chains, and the blue rings represent CD molecules. Unfolded CGTase is synthetized by the ribosome complex and transported through the Sec-dependent pathway with the help of cellular proteins SecB, DnaK, SRP and SecA, as well as the membrane protein Sec-complex. In the periplasmic space, unfolded CGTase is either folded into an active protein or misfolded and aggregated into inclusion bodies
Paper: Cyclodextrin enhanced the soluble expression of Bacillus clarkii γ-CGTase in Escherichia coli. Lei Wang, et al. BMC Biotechnol. 2018;18:72. PMC6233531, F7
Pathway figure: Scheme with simplified protein synthesis and folding pathways comparing CGTase expression by E
